Pathway: L-methionine biosynthesis via de novo pathway
Organism: Pseudomonas aeruginosa (strain UCBPP-PA14)

Class: Amino-acid biosynthesis

Sub-pathway: L-methionine from L-homocysteine (MetE route)
Step 1 of 1: 5-methyltetrahydropteroyltriglutamate--homocysteine methyltransferase, gene metE (PA14_39590), UniProt Q02L76, EC 2.1.1.14
  5-methyltetrahydropteroyltri-L-glutamate + L-homocysteine = tetrahydropteroyltri-L-glutamate + L-methionine [RHEA:21196]
  Cofactors: Zn(2+)
  Evidence for the pathway: by sequence model

Sub-pathway: O-succinyl-L-homoserine from L-homoserine
Step 1 of 1: Homoserine O-succinyltransferase, gene metXS (PA14_05080), UniProt Q02U23, EC 2.3.1.46
  L-homoserine + succinyl-CoA = O-succinyl-L-homoserine + CoA [RHEA:22008]
  Location: Cytoplasm
  Function: Transfers a succinyl group from succinyl-CoA to L-homoserine, forming succinyl-L-homoserine.
  Evidence for the pathway: by sequence model
